A KEGG ortholog group

Functional classification
* KEGG Orthology (KO) > Not Included in Pathway or Brite > Unclassified: metabolism > Enzymes with EC numbers
* Enzymes > 2. Transferases > 2.4  Glycosyltransferases > 2.4.2  Pentosyltransferases > 2.4.2.37  this ortholog

The ortholog described above: NAD+---dinitrogen-reductase ADP-D-ribosyltransferase
KEGG ortholog K05951
Symbol: draT
EC: 2.4.2.37

Cross-references
* GO: 0030701

References
* Fitzmaurice WP et al. Genes coding for the reversible ADP-ribosylation system of dinitrogenase reductase from Rhodospirillum rubrum. Mol Gen Genet 218:340-7 (1989) PMID:2506427
